Parkinson disease
KEGG network variation map nt06463, Homo sapiens
Category: Disease view; Neurodegenerative disease

## Members
mGluR1-TRPC3 signaling pathway (N00953): Glutamate -> GRM1 -> GNAQ -> PLCB -> IP3 -> ITPR -> Ca2+ -> PKC -| TRPC3 -> Ca2+
Mutation-inactivated PRKN to mGluR1 signaling pathway (N01032): PRKN* -> PLCG1 -> IP3 -> ITPR -> Ca2+
VGCC-Ca2+ -apoptotic pathway (N00967): Ca2+(extracellular) -- VGCC -> Ca2+ -- MCU -> Ca2+(mito) -- MPTP -> CYCS == APAF1 -> CASP9 -> (CASP3,CASP7)
Mutation-caused aberrant SNCA to VGCC-Ca2+ -apoptotic pathway (N01031): Ca2+(extracellular) -- SNCA* -> Ca2+ -- MCU -> Ca2+(mito) -- MPTP -> CYCS == APAF1 -> CASP9 -> CASP3
Parkin-mediated ubiquitination (N01019): UBCH7/8 == PRKN -| alphaSp22
Mutation-inactivated PRKN to Parkin-mediated ubiquitination (N01020): UBCH7/8 // PRKN* // alphaSp22
Parkin-mediated ubiquitination (N01021): UBCH7/8 == PRKN -| PAELR
Mutation-inactivated PRKN to Parkin-mediated ubiquitination (N01022): UBCH7/8 // PRKN* // PAELR
Parkin-mediated ubiquitination (N01023): UBCH7/8 == PRKN -| CDCREL1
Mutation-inactivated PRKN to Parkin-mediated ubiquitination (N01024): UBCH7/8 // PRKN* // CDCREL1
Parkin-mediated ubiquitination (N01025): UBCH7/8 == PRKN -| SYPH1
Mutation-inactivated PRKN to Parkin-mediated ubiquitination (N01026): UBCH7/8 // PRKN* // SYPH1
26S proteasome-mediated protein degradation (N01029): (Protein+UB) -- 26S -> Peptide
Mutation-caused aberrant SNCA to 26S proteasome-mediated protein degradation (N01030): SNCA* -| 26S
UCHL1-mediated hydrolysis (N01027): UB(chain) -- UCHL1 -> UB(free)
Mutation-inactivated UCHL1 to UCHL1-mediated hydrolysis (N01028): UB(chain) // UCHL1* // UB(free)
PERK-ATF4 signaling pathway (N01009): EIF2AK3 -> EIF2S1 -> ATF4 => DDIT3
Mutation-caused aberrant SNCA to PERK-ATF4 signaling pathway (N01035): SNCA* -| BIP -| EIF2AK3 -> EIF2S1 -> ATF4 => DDIT3
IRE1a-XBP1 signaling pathway (N01011): ERN1 -> XBP1 => DDIT3
Mutation-caused aberrant SNCA to IRE1a-XBP1 signaling pathway (N01034): SNCA* -| BIP -| ERN1 -> XBP1
ATF6-mediated transcription (N01015): ATF6 => (DDIT3,XBP1,HSPA5)
Mutation-caused aberrant SNCA to ATF6-mediated transcription (N01033): SNCA* -| BIP -| ATF6 => DDIT3
PINK1-Parkin-mediated MFN2 degradation (N01052): PINK1 -> PRKN -| MFN1/2
Mutation-inactivated PINK1 to PINK1-Parkin-mediated MFN2 degradation (N01053): PINK1* // PRKN // MFN1/2
Mutation-inactivated PRKN to PINK1-Parkin-mediated MFN2 degradation (N01054): PRKN* // MFN1/2
Intrinsic apoptotic pathway (N00098): (PMAIP1,BBC3,BAD,BCL2L11) -| (BCL2,BCL2L1) -| (BAX,BAK1) -> CYCS == APAF1 -> CASP9 -> (CASP3,CASP7)
Mutation-inactivated DJ1 to intrinsic apoptotic pathway (N01051): DJ1* // BCL2L1 // BAX
Mutation-inactivated PINK1 to intrinsic apoptotic pathway (N01050): PINK1* // PRKN // BAX -> CYCS == APAF1 -> CASP9 -> CASP3
Mutation-inactivated PRKN to intrinsic apoptotic pathway (N01049): PRKN* // BAX -> CYCS == APAF1 -> CASP9 -> CASP3
Mutation-inactivated PINK1 to intrinsic apoptotic pathway (N01048): PINK1* // (HTRA2,TRAP1) // CYCS == APAF1 -> CASP9 -> CASP3
Mutation-activated LRRK2 to intrinsic apoptotic pathway (N01047): LRRK2* -> CYCS == APAF1 -> CASP9 -> CASP3
FAS-JNK signaling pathway (N01056): FASLG -> FAS -> (DAXX+ASK1) -> JNK
Mutation-inactivated DJ1 to FAS-JNK signaling patwhay (N01057): DJ1* // (DAXX+ASK1) -> JNK
Paraquat to FAS-JNK signaling pathway (N01417): PQ -> ROS -| TRX1 -| ASK1 -> JNK
Dopamine metabolism (N01530): Tyr+BH4 -- TH -> L-Dopa -- DDC -> Dopamine -- MAO -> DOPAL
Mutation-caused aberrant SNCA to L-DOPA generation (N01037): SNCA* // TH -> L-Dopa
Mutation-inactivated PRKN to DOPAL generation (N01039): PRKN* // MAO -> DOPAL
Transport of dopamine to synaptic vesicle (N01040): Dopamine -- VMAT -> Dopamine(SV)
Mutation-caused aberrant SNCA to transport of dopamine (N01041): SNCA* -| VMAT2
Electron transfer in Complex I (N00995): NADH -- CxI -> Q
Mutation-caused aberrant SNCA to electron transfer in Complex I (N01042): SNCA* -| CxI -> Q
Mutation-inactivated PINK1 to electron transfer in Complex I (N01043): PINK1* -| CxI -> Q
MPP+ to electron transfer in Complex I (N01044): MPP+ -| CxI -> Q
Rotenone to electron transfer in Complex I (N01045): Rotenone -| CxI -> Q
Electron transfer in Complex II (N00988): Succinate -- CxII -> QH2
Manganese to electron transfer in Complex II (N01402): Mn2+ -| CxII -> QH2
Electron transfer in Complex III (N00990): QH2 -- CxIII -> CytC
Maneb to electron transfer in Complex III (N01046): Maneb -| CxIII -> CytC
Retrograde axonal transport (N00976): (DCTN+DNAH+DNAI+DNALI1+DNAL) == (TUBA+TUBB)
Mutation-caused aberrant SNCA to anterograde axonal transport (N01055): SNCA* -| (KIF5+KLC) // (TUBA+TUBB)
Mutation-inactivated DJ1 to to p53-mediated transcription (N01058): DJ1* // TP53 => DUSP1
KEAP1-NRF2 signaling pathway (N00243): (O2-,HO2,H2O2,OH,ACRL,4HNE,NO) -| KEAP1 -| NRF2 => (HMOX1,NQO1,GST,TXNRD1)
Mutation-inactivated DJ1 to KEAP1-NRF2 signaling pathway (N01059): DJ1* // NRF2 // TRX1

## Diseases
Parkinson disease (H00057)

## Cross-references
PATH: hsa05012
